Organism: Paraburkholderia xenovorans (strain LB400)

Member: 4-hydroxy-2-oxovalerate aldolase 4, gene bphI (Bxeno_C1121), UniProt P51015, EC 4.1.3.39, 4.1.3.43
  (S)-4-hydroxy-2-oxopentanoate = acetaldehyde + pyruvate [RHEA:22624] PMID:19476337
  (S)-4-hydroxy-2-oxohexanoate = propanal + pyruvate [RHEA:36003] PMID:19476337
  Cofactors: Mn(2+), Cd(2+), Co(2+)
  Regulation: Competitively inhibited by oxalate. Also inhibited by high concentrations of Cd(2+) (1 mM) in vitro. Appears to be allosterically activated by aldehyde turnover occurring in BphJ, partly via NADH.
Member: Acetaldehyde dehydrogenase 4, gene bphJ (Bxeno_C1122), UniProt Q79AF6, EC 1.2.1.10, 1.2.1.87
  acetaldehyde + NAD(+) + CoA = acetyl-CoA + NADH + H(+) [RHEA:23288]
  propanal + NAD(+) + CoA = propanoyl-CoA + NADH + H(+) [RHEA:36027]
  Regulation: Bound pyruvate or other intermediates in the aldol addition reaction catalyzed by BphI allosterically activates BphJ reductive deacylation activity.
  Function: Catalyzes the conversion of acetaldehyde or propanal to acetyl-CoA or propanoyl-CoA, respectively, using NAD(+) and coenzyme A. Displays broad specificity since it can utilize aliphatic aldehydes from two to five carbons in length as substrates; the aldehyde substrates can be directly channeled from the aldolase BphI to the dehydrogenase BphJ. Is the final enzyme in the meta-cleavage pathway for the degradation of polychlorinated biphenyls (PCBs). Is also able to utilize NADP(+) instead of NAD(+). Is not active with succinic semialdehyde or picolinaldehyde as substrates. Can also catalyze the reverse reaction, i.e. the reductive deacylation of acetyl-CoA to acetaldehyde, which is then channeled to the BphI active site. The BphI-BphJ enzyme complex exhibits unique bidirectionality in substrate channeling and allosteric activation.

Pathway: polychlorinated biphenyl degradation (xenobiotic degradation) in Paraburkholderia xenovorans (strain LB400).
